SynGO synapse annotation of Kcnc1
GO-CAM causal activity model. Organism: Rattus norvegicus.
Rationale: Ion channel function is shown by expressing channels in CHO cells. rule: NAS_MFCC-BP rationale: Protein has voltage-gated ion channel activity and is localized in teh presynaptic membrane (show with high-resolution technique). The inference to term 'voltage-gated ion channel activity involved in regulation of presynaptic membrane potential (GO:0099508)' is trivial and non-controversial. Pinf_CC: [P25122] SyNGO ID 15 (PMID:20857303, EM). Experimental description: Study is done with channels expressed in Chinese hamster ovary (CHO) cells. All antibody studies in this paper are on rat. I assume that they use therefore the rat-gene to express in the CHO's. See MM p.1513: The peptides correspond to a sequence present in the constant region of the rat and mouse Kv3.2 proteins, respectively (residues 171-189 plus an N-terminal cysteine added to facilitate coupling), before the first membrane-spanning domain in an area not conserved among different K 22/2/2017 Pim: -The species of the Kcnc1 construct is not stated in the article. I agree with the expert that a **rat** species is assumed safely (other constructs and tissues are rat). This paper is used to annotate rat Kcnc1 by SWIS and RGD GO contricutors. We settle for *rat* species too.
Gene products: Kcnc1

Annotated activities:
1. voltage-gated monoatomic ion channel activity involved in regulation of presynaptic membrane potential, enabled by Kcnc1 [author statement without traceable support, cell-based assay, over expression analysis, patch-clamp recording: PMID 10482766]